Regulon: CelR2 regulon
Organism: Serratia proteamaculans 568
Source: RegPrecise 3
Regulator type: Transcription factor
Regulation mode: repressor
Size: 3 genes in 1 operons
Method: comparative genomics reconstruction; positions are relative to the first gene's start codon
Biological process: Cellobiose utilization
Effector: Cellobiose-6-phosphate
Regulator family: LacI
Regulator locus tag: Spro_4592
Regulog: CelR2 - Enterobacteriales

Regulated operons:
- celA2-bglA-celR2. Site: AAATGAGAGCGCTCTCATTT at -96 (score 7.7). Genes: celA2 (Spro_4590): PTS system, cellobiose-specific IIA component (EC 2.7.1.69); bglA (Spro_4591): 6-phospho-beta-glucosidase (EC 3.2.1.86); celR2 (Spro_4592): Transcriptional regulator for cellobiose utilization, LacI family.
